oxytocin, tri-Gly-
Rattus norvegicus, Comparative Toxicogenomics Database, MeSH C033683

Effects on cell and tissue processes:
- oxytocin, tri-Gly- promotes the reaction [Diazepam results in increased inhibitory postsynaptic potential], in Amygdala, Neurons (PMID 19589347)
